One subsystem of Pseudomonas aeruginosa PA14 (BioModels MODEL2205090001), a genome-scale metabolic model of Pseudomonas aeruginosa UCBPP-PA14: 11 reactions and 14 genes.
The model assigns no subsystems; reactions are grouped by the KEGG pathway of their KEGG reaction, so a group may be only a fragment of its pathway.

1. Phosphoribosylaminoimidazolecarboxamide formyltransferase, EC 2.1.2.3, 3.5.4.10
   10-Formyltetrahydrofolate + 5-Amino-1-(5-Phospho-D-ribosyl)imidazole-4-carboxamide ⇌ 5-Formamido-1-(5-phospho-D-ribosyl)imidazole-4-carboxamide + 5,6,7,8-Tetrahydrofolate  (cytosol)
   Genes: PA14_64200

2. Dihydrofolate reductase, EC 1.5.1.3
   7,8-Dihydrofolate + H+ + NADPH ⇌ NADP+ + 5,6,7,8-Tetrahydrofolate  (cytosol)
   Genes: PA14_04580

3. Glycine hydroxymethyltransferase, reversible, EC 2.1.2.1
   L-Serine + 5,6,7,8-Tetrahydrofolate ⇌ Glycine + H2O + 5,10-Methylenetetrahydrofolate  (cytosol)
   Genes: PA14_71460 or PA14_33010 or PA14_60890

4. 5 10 methylenetetrahydrofolatereductase  NADPH, EC 1.5.1.20
   2 H+ + 5,10-Methylenetetrahydrofolate + NADPH → 5-Methyltetrahydrofolate + NADP+  (cytosol)
   Genes: PA14_05590

5. Methionine synthase, EC 2.1.1.13, 2.1.1.14
   5-Methyltetrahydrofolate + L-Homocysteine → H+ + L-Methionine + 5,6,7,8-Tetrahydrofolate  (cytosol)
   Genes: PA14_40670 or PA14_39590

6. Thymidylate synthase, EC 2.1.1.45
   DUMP + 5,10-Methylenetetrahydrofolate → 7,8-Dihydrofolate + DTMP  (cytosol)
   Genes: PA14_04480

7. Methylenetetrahydrofolate dehydrogenase (NADP), EC 1.5.1.5, 3.5.4.9
   5,10-Methylenetetrahydrofolate + NADP+ ⇌ 5,10-Methenyltetrahydrofolate + NADPH  (cytosol)
   Genes: PA14_41350

8. Methenyltetrahydrofolate cyclohydrolase, EC 3.5.4.9, 1.5.1.15, 1.5.1.5
   H2O + 5,10-Methenyltetrahydrofolate ⇌ 10-Formyltetrahydrofolate + H+  (cytosol)
   Genes: PA14_41350

9. Formyltetrahydrofolate deformylase, EC 3.5.1.10
   10-Formyltetrahydrofolate + H2O → Formate + H+ + 5,6,7,8-Tetrahydrofolate  (cytosol)
   Genes: PA14_56060 or PA14_71530

10. Phosphoribosylglycinamide formyltransferase, EC 2.1.2.2
   10-Formyltetrahydrofolate + N1-(5-Phospho-D-ribosyl)glycinamide → N2-Formyl-N1-(5-phospho-D-ribosyl)glycinamide + H+ + 5,6,7,8-Tetrahydrofolate  (cytosol)
   Genes: PA14_52050 or PA14_15890

11. 5,10-methylenetetrahydrofolate reductase (NADH), EC 1.5.1.20
   2 H+ + 5,10-Methylenetetrahydrofolate + NADH → 5-Methyltetrahydrofolate + NAD+  (cytosol)
   Genes: PA14_05590

Genes: PA14_64200, PA14_04580, PA14_56060, PA14_71530, PA14_52050, PA14_15890, PA14_71460, PA14_33010, PA14_60890, PA14_40670, PA14_39590, PA14_41350, PA14_05590, PA14_04480

Subsystem: One carbon pool by folate